Compound: 2-Hydroxy-cis-hex-2,4-dienoate
KEGG compound C11354

Properties:
- Formula: C6H8O3
- Exact mass: 128.0473
- Mol weight: 128.13

Reactions:
- 2-Oxo-5-methyl-cis-muconate <=> 2-Hydroxy-cis-hex-2,4-dienoate + CO2 (R05374, EC 4.1.1.77)
- 2-Hydroxy-cis-hex-2,4-dienoate + H2O <=> 4-Hydroxy-2-oxohexanoic acid (R05864, EC 4.2.1.132)
- 2-Hydroxy-5-methyl-cis,cis-muconic semialdehyde + H2O <=> Formate + 2-Hydroxy-cis-hex-2,4-dienoate (R05865, EC 3.7.1.9)

Pathways:
- Xylene degradation (map00622)
- Steroid degradation (map00984)
- Metabolic pathways (map01100)
- Microbial metabolism in diverse environments (map01120)
- Degradation of aromatic compounds (map01220)

Modules:
- Catechol meta-cleavage, catechol => acetyl-CoA / 4-methylcatechol => propanoyl-CoA (M00569)

Classification:
- Lipids > FA  Fatty acyls > FA01 Fatty Acids and Conjugates > FA0105 Hydroxy fatty acids

Cross-references:
- PubChem: 13529
- ChEBI: 1142
- LIPIDMAPS: LMFA01031001
- NIKKAJI: J2.774.164I
